# Deleted entry
EC 2.3.1.96
Class: Transferases > Acyltransferases > Transferring groups other than aminoacyl groups

Comment:
* Deleted entry: glycoprotein N-palmitoyltransferase

History:
* EC 2.3.1.96 created 1989, deleted 2018
